OptFlux repository model iMF721: Propanoate metabolism
Organism: an organism that the file does not name
8 reactions and 9 genes.
The model file names no subsystems; reactions are grouped by the subsystem or pathway that their identifiers have in BiGG, VMH, KEGG or MetaCyc, so a group may be only a fragment of its pathway.

1. (2S,3R)-3-Hydroxybutane-1,2,3-tricarboxylate hydro-lyase, EC 4.2.1.99
   Methylisocitrate <=> H2O + cis-2-Methylaconitate  (cytosol)
   Genes: PSHAa0159

2. 2-Hydroxybutane-1,2,3-tricarboxylate hydro-lyase, EC 4.2.1.79
   2-Methylcitrate <=> H2O + cis-2-Methylaconitate  (cytosol)
   Genes: (PSHAa1773) or (PSHAa1765)

3. Propanoate:CoA ligase (AMP-forming), EC 6.2.1.1
   ATP + H+ + Propionate => PPi + Propionyladenylate  (cytosol)
   Genes: PSHAa0698

4. Propinol adenylate:CoA ligase (AMP-forming), EC 6.2.1.1
   CoA + Propionyladenylate => AMP + Propionyl-CoA  (cytosol)
   Genes: PSHAa0698

5. Propanoate:CoA ligase (ADP-forming), EC 6.2.1.13
   ATP + CoA + Propionate <=> ADP + Phosphate + Propionyl-CoA  (cytosol)
   Genes: PSHAa0698 and PSHAa2444

6. 2-Methylcitrate oxaloacetate-lyase, EC 4.1.3.31
   H2O + Oxaloacetate + Propionyl-CoA => CoA + H+ + 2-Methylcitrate  (cytosol)
   Genes: PSHAa1774

7. (2S,3R)-3-Hydroxybutane-1,2,3-tricarboxylate pyruvate-lyase, EC 4.1.3.30
   Methylisocitrate <=> Pyruvate + Succinate  (cytosol)
   Genes: PSHAa1775

8. Glycerone-phosphate phospho-lyase, EC 4.2.3.3
   Glycerone-phosphate => Phosphate + H+ + 2-Oxopropanal  (cytosol)
   Genes: (PSHAb0333) or (PSHAa2175)

Genes: PSHAa0159, PSHAa0698, PSHAa1775, PSHAb0333, PSHAa2175, PSHAa2444, PSHAa1773, PSHAa1765, PSHAa1774